# hsa-miR-433-3p
Organism: Homo sapiens
Identifier: MIMAT0001627

Regulation collected from pathway and interaction resources:
1. ESRRG (Estrogen-related receptor gamma) induces transcription of hsa-miR-433-3p [TransmiR; PMID 18776219]
2. MEF2A (Myocyte-specific enhancer factor 2A) regulates transcription of hsa-miR-433-3p [TransmiR; PMID 23154418]
3. NR0B2 (Nuclear receptor subfamily 0 group B member 2) represses transcription of hsa-miR-433-3p [TransmiR; PMID 18776219]
4. SMAD3 (SMAD family member 3) induces transcription of hsa-miR-433-3p [TransmiR; PMID 23868013]
5. TGFB1 (Transforming growth factor beta-1 proprotein) induces transcription of hsa-miR-433-3p [TransmiR; PMID 25750628]